T cell differentiation (SBML model, repository sybila/biodivine-boolean-models)

Publication: PMID 16542429

Regulatory network governing the differentiation of CD4+ T cells.

Compartments: extracellular; cytosol

Species
- IL12: symbol S_8; in extracellular; fixed
- IL18: symbol S_10; in extracellular; fixed
- IFNb: symbol S_15; in extracellular; fixed
- TCR: symbol S_17; in extracellular; fixed
- GATA3: symbol S_1; in cytosol; initial 0; levels 0-1. Gene Name: GATA3 GATA binding protein 3 [Homo sapiens(human)] NCBI Gene ID: 2625 UniProt Accession ID: P23771
- IL10: symbol S_2; in cytosol; initial 0; levels 0-1. Interleukin 10
- IL4R: symbol S_3; in cytosol; initial 0; levels 0-1. Interleukin 4 receptor [Homo sapiens (human)] UniProt ID: P24394 Gene Name: IL4R NCBI Gene ID: 3566
- STAT4: symbol S_4; in cytosol; initial 0; levels 0-1. Signal transducer and activator of transcription 4 [Homo sapiens(human)] UniProt ID: Q14765 Gene Name: STAT4 NCBI Gene ID: 6775
- JAK1: symbol S_5; in cytosol; initial 0; levels 0-1
- STAT1: symbol S_6; in cytosol; initial 0; levels 0-1. Signal transducer and activator of transcription 1 Uniport ID: P42224 Gene Name: STAT1 Gene ID: 6772
- SOCS1: symbol S_7; in cytosol; initial 0; levels 0-1. Suppressor of cytokine signaling 1 Uniprot ID: O15524 Gene Name: SOCS1 Gene ID: 8651
- IFNgR: symbol S_9; in cytosol; initial 0; levels 0-1. interferon gamma receptor 1 [Homo sapiens (human)] Uniprot ID: P15260 Gene Name: IFNGR1 NCBI Gene ID: 3459 Interferon gamma receptor2 (interferon gamma transducer 1) [Homo sapiens (human)] Uniprot ID: P38484 Gene Name: IFNGR2 NCBI Gene ID: 3460
- Tbet: symbol S_11; in cytosol; initial 0; levels 0-1. T-box expressed in T cells T-box 21 (TBX21) UniProt Accession ID: Q9UL17 Gene Name: TBX21 NCBI Gene ID: 30009 Eomesodermin homolog (Xenopus laevis) (EOMES) UniProt Accession ID: P79944 Gene Name: tbx21 NCBI Gene ID: 495078
- STAT3: symbol S_12; in cytosol; initial 0; levels 0-1. Signal transducer and activator of transcription 3 Uniprot ID: P40763 Gene: STAT3
- IFNbR: symbol S_13; in cytosol; initial 0; levels 0-1. interferon beta receptor [Homo sapiens (human)]
- IL12R: symbol S_14; in cytosol; initial 0; levels 0-1. Interleukin 12 receptor, beta 1 [Homo sapiens(human)] UniProt ID: P42701 Gene Name: IL12RB1 NCBI Gene ID: 3594 Interleukin 12 receptor, beta 2 [Homo sapiens(human)] UniProt ID: Q99665 Gene Name: IL12RB2 NCBi Gene ID: 3595
- IL4: symbol S_16; in cytosol; initial 0; levels 0-1. Interleukin 4 [Homo sapiens (human)] UniProt ID: P05112 Gene Name: IL4 NCBI Gene ID: 3565
- STAT6: symbol S_18; in cytosol; initial 0; levels 0-1. Signal transducer and activator of transcription 6, interleukin-4 induced [Homo sapiens(human)] UniProt ID: P42226 Gene Name: STAT6 NCBI Gene ID: 6778
- IFNg: symbol S_19; in cytosol; initial 0; levels 0-1. Interferon, gamma [Homo sapiens(human)] UniProt Accession ID: P01579 Gene Name: IFNG NCBI Gene ID: 3458
- IL18R: symbol S_20; in cytosol; initial 0; levels 0-1. Interleukin 18receptor 1 [Homo sapiens (human)] UniProt ID: Q13478 Gene Name: IL18R1 NCBI Gene Name: 8809
- IRAK: symbol S_21; in cytosol; initial 0; levels 0-1. Interleukin-1 receptor-associated kinase 1 [Homo sapiens (human)] UniProt ID: P51617 Gene Name: IRAK1 NCBI Gene ID: 3654
- NFAT: symbol S_22; in cytosol; initial 0; levels 0-1. Nuclear factor of activated T-cells, cytoplasmic 1 Uniprot ID: O95644 Gene: NFATC1
- IL10R: symbol S_23; in cytosol; initial 0; levels 0-1. Interleukin 10 receptor

Logical rules
- GATA3: level 1 if S_18 = 1 and not (S_11 = 1) or S_1 = 1 and not (S_11 = 1); otherwise 0
   inputs: GATA3 (activates), STAT6 (activates), Tbet (inhibits)
   GATA3 is activated by STAT6 or GATA3. GATA3 is inhibited by T-bet.
- IL10: level 1 if S_1 = 1; otherwise 0
   inputs: GATA3 (activates)
   GATA3 induces IL10.
- IL4R: level 1 if S_16 = 1 and not (S_7 = 1); otherwise 0
   inputs: SOCS1 (inhibits), IL4 (activates)
   IL4 receptor is activated by IL4, and inhibited by SOCS1.
- STAT4: level 1 if S_14 = 1 and not (S_1 = 1); otherwise 0
   inputs: IL12R (activates), GATA3 (inhibits)
   IL12R activates whereas GATA3 inhibits STAT4.
- JAK1: level 1 if S_9 = 1 and not (S_7 = 1); otherwise 0
   inputs: SOCS1 (inhibits), IFNgR (activates)
- STAT1: level 1 if S_5 = 1 or S_13 = 1; otherwise 0
   inputs: IFNbR (activates), JAK1 (activates)
   STAT1 is activated by IFNgR OR JAK1.
- SOCS1: level 1 if S_6 = 1 or S_11 = 1; otherwise 0
   inputs: STAT1 (activates), Tbet (activates)
   STAT1 or Tbet can activate SOCS1
- IFNgR: level 1 if S_19 = 1; otherwise 0
   inputs: IFNg (activates)
   IFNg receptor is activated by IFNg.
- Tbet: level 1 if S_6 = 1 and not (S_1 = 1) or S_11 = 1 and not (S_1 = 1); otherwise 0
   inputs: GATA3 (inhibits), STAT1 (activates), Tbet (activates)
   Tbet is activated by STAT1 or Tbet. GATA3 inhibits Tbet.
- STAT3: level 1 if S_23 = 1; otherwise 0
   inputs: IL10R (activates)
   Stat3 is activated by IL10R
- IFNbR: level 1 if S_15 = 1; otherwise 0
   inputs: IFNb (activates)
   IFNbR is activated upon ligand binding (INFb)
- IL12R: level 1 if S_8 = 1; otherwise 0
   inputs: IL12 (activates)
   IL12 receptor is activated by IL12.
- IL4: level 1 if S_1 = 1 and not (S_6 = 1); otherwise 0
   inputs: GATA3 (activates), STAT1 (inhibits)
   IL4 is activated by GATA3, and inihibited by STAT1.
- STAT6: level 1 if S_3 = 1; otherwise 0
   inputs: IL4R (activates)
   IL4R is activated by STAT6
- IFNg: level 1 if S_11 = 1 and not (S_12 = 1) or S_4 = 1 and not (S_12 = 1) or S_22 = 1 and not (S_12 = 1) or S_21 = 1 and not (S_12 = 1); otherwise 0
   inputs: STAT3 (inhibits), NFAT (activates), IRAK (activates), STAT4 (activates), Tbet (activates)
   IFNg is activated by Tbet, STAT4, OR IRAK.
- IL18R: level 1 if S_10 = 1 and not (S_18 = 1); otherwise 0
   inputs: IL18 (activates), STAT6 (inhibits)
   IL18R is activated by IL18, and inhibited by STAT6
- IRAK: level 1 if S_20 = 1; otherwise 0
   inputs: IL18R (activates)
   IRAK is activated by IL18R
- NFAT: level 1 if S_17 = 1; otherwise 0
   inputs: TCR (activates)
   NFAT is activated by TCR
- IL10R: level 1 if S_2 = 1; otherwise 0
   inputs: IL10 (activates)
   IL receptor is activated by its ligand, IL10